Current model of CW entry and signaling
Dissecting Bacterial Cell Wall Entry and Signaling in Eukaryotic Cells: an Actin-Dependent Pathway Parallels Platelet-Activating Factor Receptor-Mediated Endocytosis. Lip Nam Loh, et al. mBio. 2017 Jan-Feb;8(1):e02030-16. PMC5210498, FIG 6

Current model of CW entry and signaling. Schematic representations of three pathways are shown. Red lines and text indicate inhibition by listed treatments. (Left) The CW-TLR2 interaction is essential for activating NF-κB and proinflammatory cytokine secretion, but not for CW internalization. (Middle) On the other hand, the CW-PAFr interaction is required for CW internalization via the clathrin/dynamin-dependent pathway but is not essential for inflammatory responses. Upon internalization via PAFr, CW-containing endosomes are trafficked either to recycling endosomes or lysosomes. (Right) An additional EIPA-sensitive actin-dependent pathway is involved in CW internalization leading to the lysosomal compartment. Some of the signals for TLR2 CW-induced proinflammatory cytokines originated from lysosomal compartments.

Candidate Homo sapiens genes, from OCR of the figure and alias matching: ACTG1, ACTG2, NFKB1, NFKB2, TLR2, CLTB, CLTA, ACTB, ACTC1, CLTC, ACTA2, RELB, GPR162, REL, RELA, CXCL8, ACTA1, CXCL1
